Protein: Dck (deoxycytidine kinase)
Species: Mus musculus
Database: PhosphoSitePlus regulatory sites
Protein type: EC 2.7.1.74; Kinase, other; Nucleotide Metabolism - purine; Nucleotide Metabolism - pyrimidine
UniProt: P43346

Modified sites with a known effect (1):
- S74 phosphorylation: EFEELTTsQKSGGNV | domain dNK | function: activity, induced; enzymatic activity, induced | process: DNA repair, induced; signaling pathway regulation | note: Salvage pathway, induce dCTP production, pool size and influences in T-cell development.Regulation of genome stability | PMID 25101980
